Candidate Homo sapiens genes, from OCR of the figure and alias matching: GPI, GAPDH, PDHB, DLAT

Caption: Differential gene expression in glycolysis/gluconeogenesis pathway in AuNR-treated MDA-MB-231 cells. Magenta and cyan colors represent up-regulated and down-regulated genes, respectively. The extent of regulation of the glycolysis/gluconeogenesis pathway provided by each gene is represented by color grade
Paper: Transcriptomic analysis of human breast cancer cells reveals differentially expressed genes and related cellular functions and pathways in response to gold nanorods. Teng Zhou, et al. Biophys Rep. 2015;1:106-114. PMC4762141, F4
Pathway figure: Differential gene expression in glycolysis/gluconeogenesis pathway in AuNR-treated MDA-MB-231 cells
